Pathway figure: Metabolic pathway in wheat tissues infected with Z
Paper: A Review of the Interactions between Wheat and Wheat Pathogens: Zymoseptoria tritici, Fusarium spp. and Parastagonospora nodorum. Adrian Duba, et al. Int J Mol Sci. 2018 Apr;19(4):1138. PMC5979484, F1
Text mining of the figure suggests these Homo sapiens genes: MAPK1, MAPK3, MAPK8, MAPK11, MAPK9, MAPK10, MAPK14, MAPK13, MAPK12

Caption: Metabolic pathway in wheat tissues infected with Z. tritici (adapted from Kettles and Kanyuka (2016) []). Ch-chitin, CEBiP-chitin elicitor-binding protein, CERK1-chitin elicitor response kinase 1, LysM-lysine motif, MAPK-mitogen-activated protein kinase, NIP-necrosis-inducing proteins.
